Regulon: T-box(Asp) regulon
Species: Geobacillus kaustophilus HTA426
Database: RegPrecise 3
Biological process: Amino acid metabolism
Effector: Asp-tRNA
Regulator family: RF00230
Regulog: T-box(Asp) - Bacillales
Regulator type: RNA regulatory element
Size: 2 genes in 1 operons
Method: comparative genomics reconstruction; positions are relative to the first gene's start codon

Regulated operons:
- hisS-aspS. Element: GGAACAACCGATGAT... at -279 (score 124). Genes: hisS (GK2573): Histidyl-tRNA synthetase (EC 6.1.1.21); aspS (GK2572): Aspartyl-tRNA synthetase (EC 6.1.1.12).
